SynGO synapse annotation of Nr3c2
Organism: Mus musculus
Type: Gene Ontology causal activity model
Rationale: Table.1: "Rapid effects of extracellularly or intracellularly administered corticosterone on hippocampal CA1 cell mEPSC and mIPSC parameters" - "Perfusion with the selective MR antagonist spironolactone (100 nm) by itself did not change mEPSC frequency compared to the baseline recording, but prevented the enhancement of mEPSC frequency induced by extracellularly applied corticosterone (Table 1)." Fig.3: "Retrograde signalling via CB1 receptors or nitric oxide is not involved in the effect of corticosterone on mEPSC frequency". Experimental description: "All experiments, unless stated otherwise, were performed in male C57/Bl6 mice..."

Annotated activities:
1. activity of Nr3c2 [patch-clamp recording, pharmacological assay: PMID 18547242]
   part of: presynaptic modulation of chemical synaptic transmission (occurs in glutamatergic synapse (part of hippocampal formation)) [PMID 18547242]
2. activity of Nr3c2 [patch-clamp recording, pharmacological assay: PMID 18547242]
   part of: presynaptic modulation of chemical synaptic transmission (occurs in GABA-ergic synapse (part of hippocampal formation)) [PMID 18547242]

Gene products: Nr3c2